Arsenate-Induced Changes in Bacterial Metabolite and Lipid Pools during Phosphate Stress
Arsenate-Induced Changes in Bacterial Metabolite and Lipid Pools during Phosphate Stress. Weiping Zhuang, et al. Appl Environ Microbiol. 2021 Mar;87(6):e02261-20. PMC8104999, F4

Metabolic network of cellular pathways impacted by As(V). Metabolites were mapped onto KEGG metabolite pathways to show the potential metabolic network based on the reference organism A. tumefaciens Ach5. Green text indicates metabolites increased in abundance, red text indicates metabolites decreased in concentration, and black text indicates intermediate metabolites that were not identified by LC-MS. Black dashed arrows indicate pathways that involve more than two intermediates. When more than two intermediates are required, the number of reactions is shown (e.g., X3). Numbers in parentheses refer to the relevant KEGG pathway maps.
